MNXR94981: 3-sulfinopyruvate hydrolase (spotaneous reaction)

Reaction: H(+) + pyruvate + sulfite = 3-sulfinopyruvate + H2O
Mass and charge balanced.
Compounds:
- H(+) (MNXM1; mnx:PROTON), H, charge 1, SMILES [H+]
- pyruvate (MNXM23; chebi:15361), C3H3O3, charge -1, SMILES CC(=O)C(=O)[O-]
- sulfite (MNXM726339; chebi:17359), O3S, charge -2, SMILES O=S([O-])[O-]
- 3-sulfinopyruvate (MNXM2484; chebi:140699), C3H2O5S, charge -2, SMILES O=C([O-])C(=O)CS(=O)[O-]
- H2O (WATER; mnx:WATER), H2O, charge 0, SMILES [H]O[H]
EC numbers: 3.13.1

The same reaction in each source database:
- BiGG 3SPYRSP (3-sulfinopyruvate hydrolase (spotaneous reaction)): H+ + Pyruvate + Sulfite = H2O H2O + 3-Sulfinopyruvate
- BiGG 3SPYRSPh (3-sulfinopyruvate hydrolase (spontaneous), chloroplast): Sulfite + Pyruvate = 3-Sulfinopyruvate + H2O H2O
- BiGG 3SPYRSPm (3-sulfinopyruvate hydrolase (spotaneous reaction), mitochondrial): H+ + Pyruvate + Sulfite = H2O H2O + 3-Sulfinopyruvate
- BiGG 3SPYRSPm_1 (3-sulfinopyruvate hydrolase (spontaneous), mitochondria): Pyruvate + Sulfite = H2O H2O + 3-Sulfinopyruvate
- KEGG R04861: 3-Sulfinylpyruvate + H2O <=> Sulfite + Pyruvate
- MetaCyc 3-SULFINYL-PYRUVATE-SPON-RXN: 3-sulfinopyruvate + H2O => H+ + sulfite + pyruvate
- Rhea 82027: 3-sulfinopyruvate + H2O = sulfite + pyruvate + H(+)
- ModelSEED rxn15497 (R04861): H2O + 3-Sulfinopyruvate = Pyruvate + Sulfite
- ModelSEED rxn32943 (rxn846_x): H2O + 3-Sulfinopyruvate = Pyruvate + Sulfite
- ModelSEED rxn32945 (rxn846_m): H2O + 3-Sulfinopyruvate = Pyruvate + Sulfite
- ModelSEED rxn32947 (rxn846_p): H2O + 3-Sulfinopyruvate = Pyruvate + Sulfite
- VMH 3SPYRSP: Water + 3-Sulfinopyruvate => h + Pyruvate + Sulfite
- VMH 3SPYRSPm: Water + 3-Sulfinopyruvate => h + Pyruvate + Sulfite
